A simplified illustration of the multiple metabolic pathways of glucose in the brain and the metabolic signals used in different neuroimaging techniques
Brain glucose metabolism during hypoglycemia in type 1 diabetes: insights from functional and metabolic neuroimaging studies. Hanne M. M. Rooijackers, et al. Cell Mol Life Sci. 2016;73:705-722. PMC4735263, F1

A simplified illustration of the multiple metabolic pathways of glucose in the brain and the metabolic signals used in different neuroimaging techniques. The initial step of glucose metabolism is phosphorylation of glucose to glucose-6-phosphate (Glc-6-P) by hexokinase. Glc-6-P can enter several metabolic pathways in the brain. It can be metabolized to produce energy via glycolysis or the TCA cycle. Glycolytic and TCA cycle intermediates are also used for the synthesis of amino acids and neurotransmitters. In addition, Glc-6-P is a precursor for glycogen. Lastly, metabolism of Glc-6-P via the pentose phosphate pathway (PPP) provides pentose for nucleotide synthesis and NADPH, required for reductive reactions, such as lipid synthesis and for protection against oxidative stress. Arteriovenous concentration differences (AV dif) can be used to estimate global cerebral metabolic rate from the disappearance of metabolites from the circulation. PET (depicted in orange) uses radiolabeled glucose analogues (such as FDG), which are trapped early in metabolism (for example fluorodeoxyglucose-6-phosphate/FDG-6-P), to estimate rates of glucose uptake and metabolism. 31P MRS (depicted in blue) provides information about ATP production and thus brain energy metabolism. 13C-MRS (depicted in green) is useful for estimating TCA cycle fluxes and CMRglc, derived from 13C label incorporation into specific metabolites (Glu, Gln). Both ASL and BOLD fMRI provide estimates of CBF
